Pathway: L-threonine degradation via oxydo-reductase pathway
Organism: Shewanella sediminis (strain HAW-EB3)

Class: Amino-acid degradation

Sub-pathway: glycine from L-threonine
Step 1 of 2: L-threonine 3-dehydrogenase, gene tdh (Ssed_0100), UniProt A8FPE0, EC 1.1.1.103
  L-threonine + NAD(+) = (2S)-2-amino-3-oxobutanoate + NADH + H(+) [RHEA:13161]
  Cofactors: Zn(2+)
  Location: Cytoplasm
  Evidence for the pathway: by sequence model
